phosphatidylinositol biosynthesis II (eukaryotes)

Organism: Arabidopsis thaliana
Source: AraCyc 15.0

Steps:
1. a CDP-diacylglycerol + myo-inositol => a 1-phosphatidyl-1D-myo-inositol + CMP + H+ (EC 2.7.8.11; 2.7.8.11-RXN)
   enzyme: CDP-diacylglycerol-inositol 3-phosphatidyltransferase, encoded by AT4G38570.1, AT1G64400.1, AT4G23850.1, AT4G11030.1; evidence: computational
   enzyme: CDP-diacylglycerol:myo-inositol phosphatidyltransferase, encoded by AtPIS1 (AT1G68000.1); evidence: experimental, PMID 10411624. Note: The enzyme activity is dependent on the presence of Mn2+ or Mg2+.

Genes (5): PIS2, LACS3, LACS4, PIS1, AT4G11030

Identifier: PWY-7625
Synonyms: L-1-phosphatidyl-inositol biosynthesis II (eukaryotes)
Pathway class: Phosphatidylinositol Biosynthesis
Linked pathways: a CDP-diacylglycerol -> CDP-diacylglycerol Biosynthesis; myo-inositol -> myo-inositol biosynthesis
Evidence: experimental
References: PMID 9407135

Summary:
L-1-phosphatidylinositols (PI) are glycerophospholipids that serve as a a minor component in the cytosolic side of eukaryotic cell membranes. Phosphatidylinositol lipids are known as inositides or phosphoinositides. The most common fatty acids of mammalian phosphatidylinositols are stearate in the sn-1 position and arachidonate in the sn-2 position.

In eukaryotes PI is synthsized from myo-inositol and a CDP-diacylglycerol in a single step, catalyzed by the enzyme phosphatidylinositol synthase. Bacteria do not possess this enzyme. Instead, they use two enzymes - phosphatidylinositol phosphate synthase, which uses 1D-myo-inositol 3-monophosphate rather than myo-inositol as a substrate, and a phosphatase (see phosphatidylinositol biosynthesis I (bacteria)) [PMID 20798167].
